MNXR198470: reaction in the MetaNetX namespace

Reaction: 8-formyl-8-demethylriboflavin 5'-phosphate + Acceptor + H2O = 8-carboxy-8-demethylriboflavin 5'-phosphate + a reduced two electron carrier
Not balanced or not checked.
Compounds:
- 8-formyl-8-demethylriboflavin 5'-phosphate (MNXM1364565; chebi:140156), C17H19N4O10P, charge 0, SMILES CC1=CC2=C(C=C1C=O)N(C[C@H](O)[C@H](O)[C@H](O)COP(=O)(O)O)C1=NC(=O)NC(=O)C1=N2
- Acceptor (MNXM8975; keggC:C00028)
- H2O (WATER; mnx:WATER), H2O, charge 0, SMILES [H]O[H]
- 8-carboxy-8-demethylriboflavin 5'-phosphate (MNXM1364567; chebi:140157), C17H19N4O11P, charge 0, SMILES CC1=CC2=C(C=C1C(=O)O)N(C[C@H](O)[C@H](O)[C@H](O)COP(=O)(O)O)C1=NC(=O)NC(=O)C1=N2
- a reduced two electron carrier (MNXM36; metacycM:Donor-H2), H4*, charge 0, SMILES [H][*]([H])([H])[H]

The same reaction in each source database:
- ModelSEED rxn48312: H2O + Acceptor + 8-demethyl-8-formylriboflavin 5'-phosphate = H+ + Donor-H2 + 8-carboxy-8-demethylriboflavin 5'-phosphate
